Organism: Homo sapiens

Steps in order:

1. Addition of N-acetyl-D-glucosamine to Dolichyl phosphate
Equation: UDP-GlcNAc [cytosol] + DOLP [cytoplasmic side of endoplasmic reticulum membrane] => UMP [cytosol] + GlcNAcDOLDP [cytoplasmic side of endoplasmic reticulum membrane]
Catalyst: DPAGT1 [endoplasmic reticulum membrane], UDP-N-acetylglucosamine-dolichyl-phosphate N-acetylglucosaminephosphotransferase activity (EC 2.7.8.15)
In the first step of N glycan precursor (LLO) synthesis, N acetylglucosamine is added, via an alpha 1,3 linkage, to a molecule of dolichyl phosphate, producing N acetyl D glucosaminyl diphosphodolichol (Eckert et al. 1998). This reaction is catalyzed by DPAGT1 (ALG7 in yeast), mutations in which are associated with CDG disorder type I J (Wu et al. 2003) and with congenital myasthenic syndrome with tubular aggregates type 2 (Belaya et al. 2012). The dolichyl phosphate acts as an anchor for the LLO, so that subsequent sugar addition reactions take place on a sugar anchored in the ER membrane.
Where:
  UDP-GlcNAc = UDP-N-acetyl-alpha-D-glucosamine(2-)
  DOLP = dolichyl phosphate(2-)
  UMP = uridine 5'-monophosphate(2-)
  GlcNAcDOLDP = N-acetyl-D-glucosaminyldiphosphodolichol
PMID: 9451016, 22742743, 12872255
Follows, from another pathway: DOLK phosphorylates DCHOL to DOLP; DOLPP1 dephosphorylates DOLDP to DOLP; GlcNAc1P is dephosphorylated to UDP-N-acetyl-glucosamine
Followed by: step 2

2. ALG13:ALG14 transfers GlcNAc from UDP-GlcNAc to GlcNAcDOLP
Equation: UDP-GlcNAc [cytosol] + GlcNAcDOLDP [cytoplasmic side of endoplasmic reticulum membrane] => N,N'-DCDOLDP [cytoplasmic side of endoplasmic reticulum membrane] + UDP [cytosol]
Catalyst: ALG13:ALG14 [endoplasmic reticulum membrane], N-acetylglucosaminyldiphosphodolichol N-acetylglucosaminyltransferase activity (EC 2.4.1.141)
A second N-acetylglucosamine is added to the N-glycan precursor via a beta-1,4 linkage. This reaction is catalyzed by the ALG13:ALG14 complex, in which ALG13 functions as the catalyst and ALG14 functions as a membrane anchor which recruits ALG13 to the cytosolic face of ER (Gao XD et al, 2005).
Where:
  N,N'-DCDOLDP = diacetylchitobiosyldiphosphodolichol
  ALG13:ALG14 = complex of ALG14, ALG13(1-1137)
PMID: 16100110
Followed by: step 3

3. Addition of the first mannose to the N-glycan precursor by ALG1
Equation: GDP-Man [cytosol] + N,N'-DCDOLDP [cytoplasmic side of endoplasmic reticulum membrane] => GDP [cytosol] + MDCDD [cytoplasmic side of endoplasmic reticulum membrane]
Catalyst: ALG1 [endoplasmic reticulum membrane], chitobiosyldiphosphodolichol beta-mannosyltransferase activity (EC 2.4.1.142)
A mannose is added to the N-glycan precursor via a beta-1,4 linkage. The reaction is catalyzed by ALG1 (Takahashi T et al, 2000). Defects in ALG1 lead to congenital disorder of glycosylation type 1K (CDG1K) (Schwarz et al. 2004; Kranz et al. 2004; Grubenmann et al. 2004).
Where:
  GDP-Man = GDP-alpha-D-mannose(2-)
  MDCDD = beta-D-mannosyldiacetylchitobiosyldiphosphodolichol
PMID: 14709599, 14973778, 14973782, 10704531
Followed by: step 4

4. Addition of a second mannose to the N-glycan precursor by ALG2
Equation: GDP-Man [cytosol] + MDCDD [cytoplasmic side of endoplasmic reticulum membrane] => (GlcNAc)2 (Man)2 (PP-Dol)1 [cytoplasmic side of endoplasmic reticulum membrane] + GDP [cytosol]
Catalyst: ALG2 [endoplasmic reticulum membrane], alpha-1,3-mannosyltransferase activity (EC 2.4.1)
A second mannose is added to the N-glycan precursor via an alpha-1,3 linkage. The reaction is catalyzed by the mannosyltransferase ALG2. This is a bifunctional enzyme with both alpha 1,3- and alpha 1,6-mannosyltransferase activities. In humans, only the alpha 1,3 activity used in this reaction has been elucidated (Thiel et al. 2003). Defects in ALG2 are the cause of ALG2-CDG (CDG-1i; MIM:607906) (Thiel et al. 2003).
Where:
  (GlcNAc)2 (Man)2 (PP-Dol)1 = alpha-D-Man-(1->6)-beta-D-Man-(1->4)-beta-D-GlcNAc-(1->4)-D-GlcNAc(PP-Dol)
PMID: 12684507
Followed by: step 5

5. Addition of a third mannose to the N-glycan precursor by ALG2
Equation: (GlcNAc)2 (Man)2 (PP-Dol)1 [cytoplasmic side of endoplasmic reticulum membrane] + GDP-Man [cytosol] => (GlcNAc)2 (Man)3 (PP-Dol)1 [cytoplasmic side of endoplasmic reticulum membrane] + GDP [cytosol]
Catalyst: ALG2 [endoplasmic reticulum membrane], alpha-1,6-mannosyltransferase activity (EC 2.4.1.232)
A third mannose is added to the N-glycan precursor by ALG2 using its alpha1,6-mannosyltransferase activity. This has been demonstrated experimentally in yeast (O'Reilly MK et al, 2006; Kämpf M et al, 2009); the human reaction is inferred by homology. Defects in ALG2 are the cause for CDG1I (Thiel C et al, 2003).
Where:
  (GlcNAc)2 (Man)3 (PP-Dol)1 = alpha-D-Man-(1->3)-[alpha-D-Man-(1->6)]-beta-D-Man-(1->4)-beta-D-GlcNAc-(1->4)-2-alpha-D-GlcNAc(PP-Dol)
PMID: 19282279, 12684507, 16878994
Followed by: step 6

6. ALG11 transfers the fourth and fifth Man to the N-glycan precursor
Equation: (GlcNAc)2 (Man)3 (PP-Dol)1 [cytoplasmic side of endoplasmic reticulum membrane] + 2 GDP-Man [cytosol] => 2 GDP [cytosol] + glycan G00006 [cytoplasmic side of endoplasmic reticulum membrane]
Catalyst: ALG11 [endoplasmic reticulum membrane], alpha-1,2-mannosyltransferase activity (EC 2.4.1)
A fourth mannose is added to the N-glycan precursor by ALG11. The addition of the fifth mannose, also by ALG11, is the last step occurring on the cytosolic side of the ER membrane (Cipollo JF et al, 2001). Both these reactions are alpha1,2 mannose additions.
Where:
  glycan G00006 = (alpha-D-mannosyl)4-beta-D-mannosyldiacetylchitobiosyldiphosphodolichol
PMID: 11278778
Followed by: step 7

7. Flipping of the N-glycan precursor to inside the ER
Equation: glycan G00006 [cytoplasmic side of endoplasmic reticulum membrane] => glycan G00006 [lumenal side of endoplasmic reticulum membrane]
Catalyst: RFT1 [endoplasmic reticulum membrane], glycolipid floppase activity
The precursor of the N-glycan sugar, now in the form of (GlcNAc)2 (Man)5 (PP-Dol), is flipped across the ER membrane, moving it from the cytosolic side into the ER lumen. The exact mechanism of this translocation is not well understood: the protein RFT1 is known to be involved (Helenius et al. 2002), along with an unknown flippase, which is distinct from the one that flips the Dol-P linked precursors (Dol-P-Mannose and Dol-P-glucose) (Sanyal et al. 2008). Defects in RFT1 are associated with Congenital Disorder of Glycosylation 1N (CDG1N) (Haeuptle et al. 2008).
PMID: 11807558, 18597486, 18313027
Followed by: step 8

8. Addition of the sixth mannose to the N-glycan precursor by ALG3
Equation: DOLP-Man + glycan G00006 => glycan G10595 + DOLP
Compartment: lumenal side of endoplasmic reticulum membrane
Catalyst: ALG3 [endoplasmic reticulum membrane], alpha-1,3-mannosyltransferase activity (EC 2.4.1)
Activators (+): MPDU1 [endoplasmic reticulum membrane]
The sixth mannose is added to the N-glycan precursor. This reaction occurs in the ER lumen and uses a different mannose donor (dolichyl-phosphate-mannose) than the previous steps. It has been proposed that ALG3, along with all the mannosyl- and glucosyltransferases in the N-glycan biosynthesis pathway that use dolichyl-phosphate-mannose or dolichyl-phosphate-glucose as donor, derive from duplications of a common ancestral enzyme (Oriol et al. 2002). Defects in ALG3 are associated with Congenital Disorder of Glycosylation 1D (CDG1D) (Sun et al. 2005).
Where:
  DOLP-Man = dolichyl beta-D-mannosyl phosphate(1-)
PMID: 12200473, 15840742
Followed by: step 9

9. Addition of the seventh mannose to the N-glycan precursor by ALG9
Equation: glycan G10595 + DOLP-Man => (GlcNAc)2 (Man)7 (PP-Dol)1 + DOLP
Compartment: lumenal side of endoplasmic reticulum membrane
Catalyst: ALG9 [endoplasmic reticulum membrane], alpha-1,2-mannosyltransferase activity (EC 2.4.1)
Activators (+): MPDU1 [endoplasmic reticulum membrane]
The seventh mannose is added to the N-glycan precursor. This reaction occurs in the ER lumen and uses dolichyl phosphate D-mannose as the mannose donor with ALG9 mediating the reaction. Defects in ALG9 are the cause of congenital disorder of glycosylation type 1L (CDG1L) (Frank CG et al, 2004; Weinstein M et al, 2005). For many years ALG9 has been thought to be involved in bipolar affective disorder (Baysal BE et al, 2002), but this hypothesis has been proven wrong (Baysal BE et al, 2006).
Where:
  (GlcNAc)2 (Man)7 (PP-Dol)1 = alpha-Man-(1->2)-alpha-Man-(1->2)-alpha-Man-(1->3)-[alpha-Man-(1->2)-alpha-Man-(1->3)-alpha-Man-(1->6)]-beta-Man-(1->4)-beta-GlcNAc-(1->4)-alpha-GlcNAc(PP-Dol)
PMID: 15148656, 15945070, 16859551, 12030331
Followed by: step 10

10. Addition of the eighth mannose to the N-glycan precursor by ALG12
Equation: (GlcNAc)2 (Man)7 (PP-Dol)1 + DOLP-Man => (GlcNAc)2 (Man)8 (PP-Dol)1 + DOLP
Compartment: lumenal side of endoplasmic reticulum membrane
Catalyst: ALG12 [endoplasmic reticulum membrane], mannosyltransferase activity (EC 2.4.1)
Activators (+): MPDU1 [endoplasmic reticulum membrane]
The eighth mannose is added to the N-glycan precursor. This reaction occurs in the ER lumen and uses dolichyl phosphate D-mannose as a mannose donor. Defects in ALG12 are the cause of congenital disorder of glycosylation type 1G (CDG1G) (Chantret I et al, 2002).
Where:
  (GlcNAc)2 (Man)8 (PP-Dol)1 = alpha-Man-(1->2)-alpha-Man-(1->2)-alpha-Man-(1->3)-[alpha-Man-(1->6)-[alpha-Man-(1->2)-alpha-Man-(1->3)]-alpha-Man-(1->6)]-beta-Man-(1->4)-beta-GlcNAc-(1->4)-alpha-GlcNAc(PP-Dol)
PMID: 11983712
Followed by: step 11

11. Addition of the last mannose to the N-glycan precursor by ALG9
Equation: (GlcNAc)2 (Man)8 (PP-Dol)1 + DOLP-Man => DOLP + (GlcNAc)2 (Man)9 (PP-Dol)1
Compartment: lumenal side of endoplasmic reticulum membrane
Catalyst: ALG9 [endoplasmic reticulum membrane], alpha-1,2-mannosyltransferase activity (EC 2.4.1)
Activators (+): MPDU1 [endoplasmic reticulum membrane]
The last mannose is added to the N-glycan precursor. This reaction occurs in the ER lumen, uses Dolichyl phosphate D-mannose as the mannose donor, and is catalyzed by ALG9. Defects in ALG9 are the cause of congenital disorder of glycosylation type 1L (CDG1L) (Frank CG et al, 2004; Weinstein M et al, 2005). For many years ALG9 was thought to be involved in bipolar affective disorder (Baysal BE et al, 2002), but this hypothesis has been proven wrong (Baysal BE et al, 2006).
Where:
  (GlcNAc)2 (Man)9 (PP-Dol)1 = alpha-Man-(1->2)-alpha-Man-(1->2)-alpha-Man-(1->3)-[alpha-Man-(1->2)-alpha-Man-(1->3)-[alpha-Man-(1->2)-alpha-Man-(1->6)]-alpha-Man-(1->6)]-beta-Man-(1->4)-beta-GlcNAc-(1->4)-alpha-GlcNAc(PP-Dol)
PMID: 15148656, 15945070, 16859551, 12030331
Followed by: step 12

12. Addition of the first glucose to the N-glycan precursor by ALG6
Equation: (GlcNAc)2 (Man)9 (PP-Dol)1 + DbGP => DOLP + (Glc)1 (GlcNAc)2 (Man)9 (PP-Dol)1
Compartment: lumenal side of endoplasmic reticulum membrane
Catalyst: ALG6 [endoplasmic reticulum membrane], dolichyl-phosphate-glucose-glycolipid alpha-glucosyltransferase activity (EC 2.4.1)
The first glucose is added to the N-glycan precursor, mediated by ALG6. Defects in ALG6 are associated with CDG-Ic disorder (Imbach T et al, 1999; Sun L et al, 2005). The donor is a dolichol-phosphate-glucose (synthesized by ALG5).
Where:
  DbGP = dolichyl beta-D-glucosyl phosphate(1-)
  (Glc)1 (GlcNAc)2 (Man)9 (PP-Dol)1 = alpha-Gal-(1->3)-alpha-Glc-(1->3)-alpha-Man-(1->2)-alpha-Man-(1->2)-alpha-Man-(1->3)-[alpha-Man-(1->2)-alpha-Man-(1->3)-[alpha-Man-(1->2)-alpha-Man-(1->6)]-alpha-Man-(1->6)]-beta-Man-(1->4)-beta-GlcNAc-(1->4)-alpha-GlcNAc(PP-Dol)
PMID: 10359825, 16007612
Followed by: step 13

13. Addition of a second glucose to the N-glycan precursor by ALG8
Equation: (Glc)1 (GlcNAc)2 (Man)9 (PP-Dol)1 + DbGP => DOLP + glycan G10599
Compartment: lumenal side of endoplasmic reticulum membrane
Catalyst: ALG8 [endoplasmic reticulum membrane], dolichyl-phosphate-glucose-glycolipid alpha-glucosyltransferase activity (EC 2.4.1)
The second glucose (supplied from the donor dolichol-phosphate-glucose) is added to the N-glycan precursor, mediated by ALG8 (Schollen E et al, 2004). Defects in ALG8 are the cause of congenital disorder of glycosylation type 1H (CDG1H) (Schollen E et al, 2004; Sun L et al, 2005).
PMID: 15235028, 16007612
Followed by: step 14

14. Addition of a third glucose to the N-glycan precursor by an ALG10 homologue
Equation: glycan G10599 + DbGP => DOLP + glycan G00008
Compartment: lumenal side of endoplasmic reticulum membrane
Catalyst: ALG10 homologue [endoplasmic reticulum membrane], dolichyl-phosphate-glucose-glycolipid alpha-glucosyltransferase activity (EC 2.4.1)
The last glucose is added to the N-glycan precursor. This reaction occurs inside the ER lumen and uses Dol-P-Glc as the glucose donor. In yeast, this reaction is catalyzed by ALG10 (Burda P and Aebi M,1998); however, this gene is duplicated in primates (Ciccarelli FD et al, 2005; Table 1), leading to two homologues, ALG10A and ALG10B, and to date there is no clear evidence to say which of these two paralogues (or both) is responsible for catalyzing this reaction in humans. No Congenital Disorders of Glycosylations are known to be associated with either gene.
Where:
  ALG10 homologue = any of ALG10, ALG10B
PMID: 15710750, 9597543
Leads on, in another pathway, to: CD274 N-linked glycosylation in ER

Participating genes (sub-pathways included) (80): ALG1, ALG10, ALG10B, ALG11, ALG12, ALG13, ALG14, ALG2, ALG3, ALG5, ALG6, ALG8, ALG9, AMDHD2, CMAS, CTSA, DHDDS, DHRSX, DOLK, DOLPP1, DPAGT1, DPM1, DPM2, DPM3, FCSK, FPGT, FUOM, GFPT1, GFPT2, GFUS, GLB1, GMDS, GMPPA, GMPPB, GNE, GNPNAT1, HK1, MPDU1, MPI, MVD, NAGK, NANP, NANS, NEU1, NEU2, NEU3, NEU4, NPL, NUDT14, NUS1, PGM3, PMM1, PMM2, RENBP, RFT1, SLC17A5, SLC35A1, SLC35C1, SRD5A3, ST3GAL1, ST3GAL2, ST3GAL3, ST3GAL4, ST3GAL5, ST3GAL6, ST6GAL1, ST6GAL2, ST6GALNAC1, ST6GALNAC2, ST6GALNAC3, ST6GALNAC4, ST6GALNAC5, ST6GALNAC6, ST8SIA1, ST8SIA2, ST8SIA3, ST8SIA4, ST8SIA5, ST8SIA6, UAP1

Name of the pathway: Biosynthesis of the N-glycan precursor (dolichol lipid-linked oligosaccharide, LLO) and transfer to a nascent protein
Reactome R-HSA-446193; GO: dolichol-linked oligosaccharide biosynthetic process (GO:0006488)

Parent pathway: Asparagine N-linked glycosylation
Contains the pathways:
- Synthesis of substrates in N-glycan biosythesis

N-linked glycosylation commences with the 14-step synthesis of a dolichol lipid-linked oligosaccharide (LLO) consisting of 14 sugars (2 core GlcNAcs, 9 mannoses and 3 terminal GlcNAcs). This pathway is highly conserved in eukaryotes, and a closely related pathway is found in many eubacteria and Archaea. Mutations in the genes associated with N-glycan precursor synthesis lead to a diverse group of disorders collectively known as Congenital Disorders of Glycosylation (type I and II) (Sparks et al. 1993). The phenotypes of these disorders reflect the important role that N-glycosylation has during development, controlling the folding and the properties of proteins in the secretory pathway, and proteins that mediate cell-to-cell interactions or timing of development.